Reaction: L-PGDS + Amyloid-beta protein 28 <-> Enzyme-ligand complex (SABIO-RK)

Homo sapiens: prostaglandin-D synthase (EC 5.3.99.2), APP (P05067), PTGDS (P41222). Source: Lipocalin-type prostaglandin D synthase/beta-trace is a major amyloid beta-chaperone in human cerebrospinal fluid (PMID 17404210).
  - Amyloid-beta protein 28 + L-PGDS => Enzyme-ligand complex; tissue cerebrospinal fluid
Homo sapiens: prostaglandin-D synthase (EC 5.3.99.2), PTGDS (P41222), APP (P05067). Source: Lipocalin-type prostaglandin D synthase/beta-trace is a major amyloid beta-chaperone in human cerebrospinal fluid (PMID 17404210).
  - L-PGDS + Amyloid-beta protein 28 => Enzyme-ligand complex; tissue cerebrospinal fluid